Possible Homo sapiens genes, matched automatically to the figure's text: RAF1, BRAF, MAP2K1, MAP2K2, FOS, RPS6KA1
Possible Mus musculus genes, matched automatically to the figure's text: Raf1, Braf, Map2k1, Map2k2, ap, Apk, Fos

Caption: Tomatidine-target genes associated with the top two KEGG pathways. (A) The tomatidine-target genes that are part of the MAPK signaling pathway, including MAPK1 and MAPK3 are associated with proliferation, differentiation, cell survival or anti-apoptotic, and inflammation. (B) Tomatidine-target genes that are part of the Neurotrophin signaling pathway, including MAPK1 and MAPK3 are associated with cellular differentiation, cell survival, and retrograde transport.
Paper: Tomatidine suppresses inflammation in primary articular chondrocytes and attenuates cartilage degradation in osteoarthritic rats. Xiangyu Chu, et al. Aging (Albany NY). 2020 Jul 15;12(13):12799-12811. PMC7377830, F2
Pathway figure: Tomatidine-target genes associated with the top two KEGG pathways
